Reaction: UDP (MNXM1102128) + (Gal)3 (Glc)1 (GlcNAc)1 (LFuc)1 (Cer)1 (MNXM163059) = UDP-alpha-D-galactose (MNXM1104754) + Type IIH glycolipid (MNXM735735)
Not balanced or not checked.

The same reaction in each source database:
- BiGG: H+ + UDP C9H11N2O12P2 + (Gal)3 (Glc)1 (GlcNAc)1 (LFuc)1 (Cer)1 = UDPgalactose + Type IIH glycolipid

Names: ABO blood group (transferase A, alpha 1-3-N-acetylgalactosaminyltransferase; transferase B, alpha 1-3-galactosyltransferase)

Source identifiers: BiGG ABO3g_cho
MetaNetX MNXR95173
